MNXR203444: reaction in the MetaNetX namespace

Reaction: S-adenosyl-L-homocysteine + 4-farnesyl-3,5-dihydroxy-6-methoxylphthalide + H(+) = 4-farnesyl-3,5-dihydroxy-6-methylphthalide + S-adenosyl-L-methionine
Mass and charge balanced.
Compounds:
- S-adenosyl-L-homocysteine (MNXM1102167; chebi:57856), C14H20N6O5S, charge 0, SMILES NC1=NC=NC2=C1N=CN2[C@@H]1O[C@H](CSCC[C@H]([NH3+])C(=O)[O-])[C@@H](O)[C@H]1O
- 4-farnesyl-3,5-dihydroxy-6-methoxylphthalide (MNXM1411869; chebi:231833), C25H34O4, charge 0, SMILES COC1=C(C/C=C(\C)CC/C=C(\C)CCC=C(C)C)C(O)=C2C(=O)OCC2=C1C
- H(+) (MNXM1; mnx:PROTON), H, charge 1, SMILES [H+]
- 4-farnesyl-3,5-dihydroxy-6-methylphthalide (MNXM1128684; chebi:167386), C24H32O4, charge 0, SMILES CC(C)=CCC/C(C)=C/CC/C(C)=C/CC1=C(O)C(C)=C2COC(=O)C2=C1O
- S-adenosyl-L-methionine (MNXM1363767; chebi:59789), C15H23N6O5S, charge 1, SMILES C[S+](CC[C@H]([NH3+])C(=O)[O-])C[C@H]1O[C@@H](N2C=NC3=C2N=CN=C3N)[C@H](O)[C@@H]1O

The same reaction in each source database:
- Rhea 81847: 4-farnesyl-3,5-dihydroxy-6-methylphthalide + S-adenosyl-L-methionine = 4-farnesyl-3,5-dihydroxy-6-methoxylphthalide + S-adenosyl-L-homocysteine + H(+)
